Regulon: FnrN regulon
Species: Magnetospirillum magnetotacticum MS-1
Database: RegPrecise 3
Biological process: Oxidative stress response; Nitrogen fixation
Effector: Oxygen
Regulator family: CRP
Regulator locus tag: Magn03010404
Regulog: FnrN - Rhodospirillales
Regulator type: Transcription factor
Regulation mode: activator (repressor)
Size: 4 genes in 2 operons
Method: comparative genomics reconstruction; positions are relative to the first gene's start codon

Regulated operons:
Operon cycA
  Site: GACTTGACCTTGCTCAATGC at -77 (score 5.9)
  cycA (Magn03010752): Cytochrome c4 precursor
Operon ccoN-ccoO-ccoP
  Site: ACTTTGATATATGTCAATGG at -161 (score 5)
  ccoN (Magn03010411): Cytochrome c oxidase subunit CcoN (EC 1.9.3.1)
  ccoO (Magn03010410): Cytochrome c oxidase subunit CcoO (EC 1.9.3.1)
  ccoP (Magn03010409): Cytochrome c oxidase subunit CcoP (EC 1.9.3.1)
